Organism: Homo sapiens

Steps:

Step 1: anandamide + H2O = arachidonate + ethanolamine
Reaction: anandamide + H2O → ethanolamine + arachidonate
Takes place in: cytosol
Enzyme or catalyst: fatty acid amide hydrolase (FAAH) [membrane]; inhibited by linoleoyl ethanolamide; inhibited by linoleoyl ethanolamide | Fatty-acid amide hydrolase 2 (FAAH2) (EC 3.5.1.99)
The reversability of the reaction was shown by demonstrating anandamide synthase activity of the enzyme from human brain. Hydroxylated anandamide derivatives were competitive inhibitors of this enzyme. (PMID 9822713). The recombinant protein has been expressed by transient transfection of COS-7 cells and its activity was demonstrated (PMID 9122178).
Evidence (PubMed): 9122178, 9822713

Participating genes (2): FAAH, FAAH2

Pathway: anandamide degradation
HumanCyc (Pathway Commons 12) PWY6666-1

Anandamide, a member of the endocannabinoid class of signaling lipids, is the amide of ethanolamine and arachidonate. It is part of the endocannabinoid system, a neural signaling pathway consisting of endogenous cannabinoids (endocannabinoids), cannabinoid receptors, and the enzymes that biosynthesize and degrade endocannabinoids. Studies suggest that the function of the endocannabinoid system is related to pain modulation, the immune system, neuroprotection, and addiction. Models have been proposed for endocannabinoid regulation of endogenous reward mechanisms in the brain. Anandamide is biosynthesized in the membrane from the phospholipid precursor N-arachidonoylphosphatidylethanolamine. Calcium activated phospholipase D releases it into the synapse. Anandamide is thought to interact with the G-protein coupled CB1 cannabinoid receptor in the central nervous system. Activation of CB1 receptors by enodcannabinoids (or by exogenous cannabinoids) suppresses neurotransmission. Its action at the CB1 receptor is terminated by a comnbination of transport (by an as yet unidentified mechanism), followed by hydrolysis by fatty acid amino hydrolase (FAAH). This enzyme has been studied as a potential therapeutic target and inhibitors of its activity have been developed. FAAH knockout mice have been produced that show CB1-dependent behavioral responses (PMID 11470906). A single nucleotide polymorphism in the human gene encoding FAAH has been found to be strongly associated with drug and alcohol abuse (PMID 12060782). This polymorphism results in an enzyme with increased sensitivity to proteolysis. The arachidonate product of the enzyme can be oxidized as shown by the pathway link, or it can be converted to biologically active eicosanoids (prostaglandins, prostacyclins, thromboxanes, leukotrienes, and lipoxins). Ethanolamine can be used in the biosynthesis of phosphatidylethanolamine, as shown by the pathway link. In (PMID 16314570, 12459591) and reviewed in (PMID 16402900, 12843414, 15936806).
Evidence (PubMed): 12843414, 16402900